Organism: Shigella dysenteriae serotype 1 (strain Sd197)

Sub-pathway: L-methionine from L-homocysteine (MetE route)
Step 1 of 1: 5-methyltetrahydropteroyltriglutamate--homocysteine methyltransferase, gene metE (SDY_3914), UniProt Q32A07, EC 2.1.1.14
  5-methyltetrahydropteroyltri-L-glutamate + L-homocysteine = tetrahydropteroyltri-L-glutamate + L-methionine [RHEA:21196]
  Cofactors: Zn(2+)
  Evidence for the pathway: by sequence model

Sub-pathway: O-succinyl-L-homoserine from L-homoserine
Step 1 of 1: Homoserine O-succinyltransferase, gene metAS (SDY_4330), UniProt Q328N3, EC 2.3.1.46
  L-homoserine + succinyl-CoA = O-succinyl-L-homoserine + CoA [RHEA:22008]
  Location: Cytoplasm
  Evidence for the pathway: by sequence model

Pathway: L-methionine biosynthesis via de novo pathway (amino-acid biosynthesis) in Shigella dysenteriae serotype 1 (strain Sd197).
